Protein lipoylation via endogenous pathway in Stutzerimonas stutzeri (strain A1501) (Pseudomonas stutzeri)

Class: Protein modification

Sub-pathway: protein N(6)-(lipoyl)lysine from octanoyl-[acyl-carrier-protein]
Step 1 of 2: Octanoyltransferase, gene lipB (PST_3775), UniProt A4VQZ7, EC 2.3.1.181
  octanoyl-[ACP] + L-lysyl-[protein] = N(6)-octanoyl-L-lysyl-[protein] + holo-[ACP] + H(+) [RHEA:17665]
  Location: Cytoplasm
  Evidence for the pathway: by sequence model
Step 2 of 2: Lipoyl synthase, gene lipA (PST_3774), UniProt A4VQZ6, EC 2.8.1.8
  [[Fe-S] cluster scaffold protein carrying a second [4Fe-4S](2+) cluster] + N(6)-octanoyl-L-lysyl-[protein] + 2 oxidized [2Fe-2S]-[ferredoxin] + 2 S-adenosyl-L-methionine + 4 H(+) = [[Fe-S] cluster scaffold protein] + N(6)-[(R)-dihydrolipoyl]-L-lysyl-[protein] + 4 Fe(3+) + 2 hydrogen sulfide + 2 5'-deoxyadenosine + 2 L-methionine + 2 reduced [2Fe-2S]-[ferredoxin] [RHEA:16585]
  Cofactors: [4Fe-4S] cluster
  Location: Cytoplasm
  Function: Catalyzes the radical-mediated insertion of two sulfur atoms into the C-6 and C-8 positions of the octanoyl moiety bound to the lipoyl domains of lipoate-dependent enzymes, thereby converting the octanoylated domains into lipoylated derivatives.
  Evidence for the pathway: by sequence model
